Pathway figure: Caffeine Inhibits NLRP3 Inflammasome Activation by Downregulating TLR4/MAPK/NFKB Signaling Pathway in an Experimental NASH Model
Paper: Caffeine Inhibits NLRP3 Inflammasome Activation by Downregulating TLR4/MAPK/NF-κB Signaling Pathway in an Experimental NASH Model. Eduardo E. Vargas-Pozada, et al. Int J Mol Sci. 2022 Sep;23(17):9954. PMC9456282, F9
Candidate Homo sapiens genes, from OCR of the figure and alias matching: GABPA, NFE2L2, NFKB1, MAPK1, MAPK3, MAPK11, MAPK12, MAPK13, MAPK14, MAPK8, MAPK9, MAPK10, NLRP3, IL13, IL17A, TNF, TGFB1, TGFB2, TGFB3, FUT1, ACTA1

Caption: Schematic diagram showing how caffeine affects the NASH experimental model. Caffeine attenuates the experimental NASH progression possibly by modulating the nuclear factor erythroid 2-related factor 2 (Nrf2) and nuclear factor-κB (NF-κB) signaling pathways, thereby reducing oxidative stress and inflammation, respectively. Caffeine also attenuates fibrosis progression by modulating mitogen-activated protein kinases (MAPK) and transforming growth factor-beta (TGF-β) signaling pathways, thereby decreasing the activation of hepatic stellate cells (HSCs). Caffeine inhibits inflammasome activation by blocking the toll-like receptor 4 (TLR4)/MAPK/NF-κB signaling pathway. ROS: reactive oxygen species; DAMPs: damage-associated molecular patterns; α-SMA: smooth muscle alpha-actin; IL: interleukin; TNF-α: tumor necrosis factor-alpha.
